Enzyme: flavin reductase (NADH)
EC 1.5.1.36
Class: Oxidoreductases > Acting on the CH-NH group of donors > With NAD+ or NADP+ as acceptor
Systematic name: flavin:NAD+ oxidoreductase
Also called: NADH-dependent flavin reductase; flavin:NADH oxidoreductase

## Reaction
reduced flavin + NAD+ = flavin + NADH + H+

## Reactions in KEGG
Reduced FMN + NAD+ <=> FMN + NADH + H+ (R05705)
Reduced flavin + NAD+ <=> Flavin + NADH + H+ (R09662)
FADH2 + NAD+ <=> FAD + NADH + H+ (R09748)
Reduced riboflavin + NAD+ <=> Riboflavin + NADH + H+ (R09750)

## Substrates
reduced flavin; NAD+

## Products
flavin; NADH; H+

## Pathways
Riboflavin metabolism (map00740)
Metabolic pathways (map01100)

## Comment
The enzyme from Escherichia coli W catalyses the reduction of free flavins by NADH. The enzyme has similar affinity to FAD, FMN and riboflavin. Activity with NADPH is more than 2 orders of magnitude lower than activity with NADH.

## Orthologs
flavin reductase (NADH) subunit 2 (nfr2, K22394)
flavin reductase (NADH) (hpaC, K00484)
flavin-dependent trigonelline monooxygenase, reductase component (tgnA, K23462)
flavin reductase (NADH) subunit 1 (nfr1, K22393)
4-nitrophenol 2-monooxygenase, reductase component (nphA2, K29136)
flavin reductase (NADH) (ctcQ, K21297)
4-hydroxyphenylacetate 3-hydroxylase, reductase component (C1-hpah, K23470)

## History
EC 1.5.1.36 created 2011

## References
Galan B et al. Functional analysis of the small component of the 4-hydroxyphenylacetate 3-monooxygenase of Escherichia coli W: a prototype of a new Flavin:NAD(P)H reductase subfamily. J Bacteriol 182:627-36 (2000) PMID:10633095
